LSM2-8 complex
Organism: Homo sapiens
Complex Portal accession: CPX-26553
Assembly: Heteroheptamer

The hetero-heptameric complex of seven Lsm proteins (Lsm2-8) affects the processing of small stable RNAs (including tRNAs, rRNAs) and pre-mRNAs in the nucleus. The complex is part of the U6 snRNP, where it binds to the U6 RNA and contributes to stabilizing the U6 snRNA and chaperoning it through the splicing process. The LSM2-8 complex (this complex) is thought to pre-exist in the cell and act as chaperone for U6 spliceosomal RNA (CPX-26415). The cytoplasmic LSM1-7 complex (CPX-26554) initiates mRNA decay.

Properties: LSM1 (O15116) and LSM8 are mutually exclusive and determine both the subcellular location of the complexes as well as their function. LSM8 directs the formation of the LSM2-8 complex that localizes in the nucleus and forms, together with the U6 snRNA, the U6 snRNP. Complex shares a preference for the 3' ends of RNAs and the 3' oligouridinylated (oligo-U) tracts of the U6 snRNA.

Gene Ontology: Lsm2-8 complex (GO:0120115); RNA binding (GO:0003723); mRNA splicing, via spliceosome (GO:0000398)

Components:
1. LSM8 (U6 snRNA-associated Sm-like protein LSm8, UniProt O95777), 1 copy
2. LSM3 (U6 snRNA-associated Sm-like protein LSm3, UniProt P62310), 1 copy
3. LSM6 (U6 snRNA-associated Sm-like protein LSm6, UniProt P62312), 1 copy
4. LSM7 (U6 snRNA-associated Sm-like protein LSm7, UniProt Q9UK45), 1 copy
5. LSM2 (U6 snRNA-associated Sm-like protein LSm2, UniProt Q9Y333), 1 copy
6. LSM5 (U6 snRNA-associated Sm-like protein LSm5, UniProt Q9Y4Y9), 1 copy
7. LSM4 (U6 snRNA-associated Sm-like protein LSm4, UniProt Q9Y4Z0), 1 copy

Evidence: physical interaction evidence used in manual assertion (ECO:0000353); intact:EBI-15795409
References: PMID 36016928, PMID 10523320, PMID 30873189, PMID 28781166, PMID 19628699